A KEGG ortholog group

Functional classification:
KEGG Orthology (KO) > Brite Hierarchies > Viral protein families > Viral proteins
Viral proteins > dsDNA viruses (phages) > Escherichia phage

The ortholog described above: Demerecviridae probable helicase D10
KEGG ortholog K26870
Symbol: D10
EC: 5.6.2.-

References:
Blinov VM et al. Two early genes of bacteriophage T5 encode proteins containing an NTP-binding sequence motif and probably involved in DNA replication, recombination and  repair. FEBS Lett 252:47-52 (1989) PMID:2547651
